Pathway figure: M6A Regulators and circRNA in Gastric Cancer
Paper: The crosstalk of m6A modification and non-coding RNAs in gastric cancer: biomarkers and therapeutic potentials. Penghui Li, et al. Cancer Cell Int. 2026;26(NA). PMC12836935, F3
Text mining of the figure suggests these Homo sapiens genes: METTL14, AKT1S1, SLC7A5, IGF2BP3, EIF4B, SOX4, MYC, CCND1, MAP3K9, TRIM25, METTL3

Caption: Mechanisms of M6A Regulators and circRNA in Gastric Cancer. circORC5 functions as a molecular sponge for miR-30c-2-3p, counteracting the METTL14-induced upregulation of miR-30c-2-3p and the subsequent downregulation of AKT1S1 and EIF4B. METTL14-mediated m6A modification of circORC5 inhibits gastric cancer (GC) cell growth and invasion by affecting the miR-30c-2-3p/AKT1S1 axis. The expression of circFOXP1 is inversely correlated with miR-338-3p levels, regulating this miRNA to influence the miR-338-3p/SOX4 signaling axis in GC. circUGGT2 acts as a sponge for miR-186-3p, leading to the upregulation of MAP3K9, which impacts GC cell processes. By binding to cytoplasmic IGF2BP3, circNFATC3 prevents its ubiquitination by the ubiquitin E3 ligase TRIM25, thereby affecting cellular signaling pathways. circ-TNPO3 serves as a decoy for the IGF2BP3 protein, impacting MYC expression and regulating GC cell migration through an IGF2BP3- and SNAIL-dependent mechanism. circARID1A interacts with IGF2BP3 to modulate the expression of SLC7A5 in GC, influencing nutrient transport and metabolic functions in cancer cells
